Amino acid metabolism: Lysine biosynthesis in Synechococcus elongatus PCC 7942
Subsystem of iJB785, a genome-scale metabolic model of Synechococcus elongatus PCC 7942. It holds 6 reactions and 9 genes.

1. 4-hydroxy-tetrahydrodipicolinate synthase
   L-Aspartate 4-semialdehyde + Pyruvate => (2S,4S)-4-Hydroxy-2,3,4,5-tetrahydrodipicolinate + H2O + H+  (cytosol)
   Genes: SYNPCC7942_RS09370

2. 4-hydroxy-tetrahydrodipicolinate reductase
   (2S,4S)-4-Hydroxy-2,3,4,5-tetrahydrodipicolinate + H+ + NADPH => H2O + NADP+ + 2,3,4,5-Tetrahydrodipicolinate  (cytosol)
   Genes: SYNPCC7942_RS10835

3. LL-diaminopimelate aminotransferase, EC 2.6.1.83
   L-Glutamate + H2O + H+ + 2,3,4,5-Tetrahydrodipicolinate => LL-2,6-Diaminoheptanedioate + 2-Oxoglutarate  (cytosol)
   Genes: SYNPCC7942_RS04400

4. Diaminopimelate epimerase, EC 5.1.1.7
   LL-2,6-Diaminoheptanedioate <=> Meso-2,6-Diaminoheptanedioate  (cytosol)
   Genes: SYNPCC7942_RS09780

5. Diaminopimelate decarboxylase, EC 4.1.1.20
   Meso-2,6-Diaminoheptanedioate + H+ => CO2 + L-Lysine  (cytosol)
   Genes: SYNPCC7942_RS01335

6. Asparagine synthase (glutamine-hydrolysing), EC 6.3.5.4
   L-Aspartate + ATP + L-Glutamine + H2O => AMP + L-Asparagine + L-Glutamate + H+ + Diphosphate  (cytosol)
   Genes: SYNPCC7942_RS00590 and gatA [SYNPCC7942_RS10735] and SYNPCC7942_RS11805 and SYNPCC7942_RS06715

Genes: SYNPCC7942_RS10835, SYNPCC7942_RS01335, SYNPCC7942_RS09370, SYNPCC7942_RS09780, SYNPCC7942_RS04400, SYNPCC7942_RS00590, gatA, SYNPCC7942_RS11805, SYNPCC7942_RS06715